# PARN
Organism: Homo sapiens
Identifier: O95453
Protein name: Poly(A)-specific ribonuclease PARN

Regulation collected from pathway and interaction resources:
1. MAPKAPK2 (MAP kinase-activated protein kinase 2) inhibits PARN [HPRD, PhosphoSite, REACH, SIGNOR, SPIKE, Sparser, dbPTM, iPTMnet, phosphoELM; PMID 20932473, 28964725, 31936572, 21173571, 16964243, 18669648, 19690332]
2. CREB1 (Cyclic AMP-responsive element-binding protein 1) activates PARN [SPIKE; PMID 20864035]
3. ZC3HAV1 (Zinc finger CCCH-type antiviral protein 1) activates PARN [SIGNOR; PMID 21876179]
4. AR (Androgen receptor) regulates transcription of PARN [HTRIdb; PMID 20610535]
5. TP73 (Tumor protein p73) regulates transcription of PARN [HTRIdb; PMID 21245298]
6. Phosphorylation at Ser557 by MAPKAPK2 [HPRD, PhosphoSite, REACH, SIGNOR, Sparser, dbPTM, phosphoELM; PMID 20932473, 28964725, 31936572, 16964243, 18669648, 19690332]
7. Binding partners, no direction known: KHSRP [HPRD, InnateDB; PMID 15175153, 17177604]; MPHOSPH6 [HPRD, SPIKE; PMID 15231747, 17145710]; SPATC1L [HPRD, SPIKE; PMID 15231747, 17145710]

Intercellular roles and location: intracellular